# probable amino acid permease (PA1819); also called yjdE

Organism: Pseudomonas aeruginosa PAO1
Location: Cytoplasmic Membrane
General function: amino acid transmembrane transport
Specific function: amino acid transmembrane transporter activity